Pathway figure: The regulation of insulin signaling by the ratio of the positive mediator, p85–p110 and the negative regulator, unbound p85
Paper: Insulin/IGF-1 and ROS signaling pathway cross-talk in aging and longevity determination. John Papaconstantinou. Mol Cell Endocrinol. ;299(1):89-100. PMC2873688, F3
Candidate Homo sapiens genes, from OCR of the figure and alias matching: PIK3R1, PIK3R2, ARHGEF7, CBFA2T2, PPP1R13B, PPP1R12C, CUX1, SART3, FUT3

Caption: The regulation of insulin signaling by the ratio of the positive mediator, p85–p110 and the negative regulator, unbound p85. This model proposes that: (A) a given ratio between p85–p110 and monomeric p85 defines the insulin signaling pathway activity and the state of insulin sensitivity in the wild-type background. (B) In p85α(−/−) and p85β(−/−) mice, free p85 is preferentially decreased and the balance between p85–p110 and free p85 is shifted toward the positive mediator, p85–p110. This causes increased insulin sensitivity in the mutant mice. (C) In contrast, in p110α (+/−) and p110β(+/−) mice, the free p85 pool level is preferentially decreased (over free p85). This shifts the balance toward the higher levels of free p85, negative regulator, which inactivates IRS-1 and IRS-2 (free p85), resulting in decreased insulin signaling and insulin resistance. (D) Over expression of p85 causes an increase in the p85 pool which shifts the balance toward the negative regulator, resulting in decreased insulin sensitivity (This figure is a modification from .)
